Curated chemical-gene interactions, Comparative Toxicogenomics Database
Organism: Homo sapiens

Interactions in context:
- CYP1A2 protein results in increased metabolism of the compound (PMID 27320963)
- CYP2B6 protein results in increased metabolism of the compound (PMID 27320963)
- CYP2C19 protein results in increased metabolism of the compound (PMID 27320963)
- CYP2E1 protein results in increased metabolism of the compound (PMID 27320963)
- CYP3A4 protein results in increased metabolism of the compound (PMID 27320963)
- FMO3 protein results in increased metabolism of the compound (PMID 27320963)

Compound: 3-bromomethcathinone (MeSH C571631)
